Organism: Pseudomonas aeruginosa PAO1
Location: Cytoplasmic Membrane
General function: C4-dicarboxylate transport

Reactions:
C4-dicarboxylate[periplasm] => C4-dicarboxylate[cytosol]

Gene Ontology:
Component: integral component of membrane
Process: C4-dicarboxylate transport

Protein: DctM (dctM, PA5169)